CMP-3-deoxy-D-manno-octulosonate biosynthesis in Bordetella avium (strain 197N)

Class: Nucleotide-sugar biosynthesis

Sub-pathway: CMP-3-deoxy-D-manno-octulosonate from 3-deoxy-D-manno-octulosonate and CTP
Step 1 of 1: 3-deoxy-manno-octulosonate cytidylyltransferase, gene kdsB (BAV2102), UniProt Q2KZE5, EC 2.7.7.38
  3-deoxy-alpha-D-manno-oct-2-ulosonate + CTP = CMP-3-deoxy-beta-D-manno-octulosonate + diphosphate [RHEA:23448]
  Location: Cytoplasm
  Function: Activates KDO (a required 8-carbon sugar) for incorporation into bacterial lipopolysaccharide in Gram-negative bacteria.
  Evidence for the pathway: by sequence model
